NADH-ubiquinone oxidoreductase chain 5 (gene ND5, UniProt A4ZI01, BMDBP00302)

Organism: Bos taurus
Type: enzyme
General function: Energy production and conversion

Associated metabolites:
NAD; Ubiquinol; QH2; NADH; Ubiquinone; Ubiquinol-6